(2-(2',6'-dimethoxy)phenoxyethylamino)methylbenzo-1,4-dioxane
Oryctolagus cuniculus, Comparative Toxicogenomics Database, MeSH C010654

Interactions in context:
- (2-(2',6'-dimethoxy)phenoxyethylamino)methylbenzo-1,4-dioxane binds to and results in decreased activity of ADRA2A protein (PMID 8397342)
